Phosphorylation of CI

Organism: Drosophila melanogaster
Source: Reactome R-DME-209190

Parent pathway: Assembly of the CI containing complexes

Spatzle (SPZ) dimer binding leads to Toll (TL) receptor homodimerisation and activation.
Evidence (PubMed): 14556242

Steps in order:

Reaction 1: Phosphorylation of CI by PKA-C1
Cubitus Interruptus (CI) is primed for phosphorylation by Protein kinase A (PKA-C1) at Ser838, Ser856, and Ser892.
Equation: 3 ATP + COS:CI:FU:PKA-C1:SGG:CKIalpha:DCO -> COS:Phospho (3 sites) CI:FU:PKA-C1:SGG:CKIalpha:DCO + 3 ADP
Takes place in: cytosol
Enzyme or catalyst: CNK:PHL:Phospho (2 sites) KSR:AVE:DSOR1:CK2:PAR-1:PP2A-29B:MTS, protein serine/threonine kinase activity (active unit: PKA-C1) (EC 2.7.11.-)
Where:
  COS:CI:FU:PKA-C1:SGG:CKIalpha:DCO = complex of SGG, FU, COS, CI, DCO, CKIalpha, PKA-C1
  COS:Phospho (3 sites) CI:FU:PKA-C1:SGG:CKIalpha:DCO = complex of SGG, FU, COS, Phospho (3 sites) CI, DCO, CKIalpha, PKA-C1
  Phospho (3 sites) CI: with O-phospho-L-serine at 838, O-phospho-L-serine at 856, O-phospho-L-serine at 892
  CNK:PHL:Phospho (2 sites) KSR:AVE:DSOR1:CK2:PAR-1:PP2A-29B:MTS = complex of CK2, Phospho (2 sites) KSR, PAR-1, AVE, PP2A-29B:MTS, CNK, DSOR1, PHL (Raf)
  CK2 = complex of 2 CKIIbeta, 2 CKIIalpha
  Phospho (2 sites) KSR: with 2 x O-phospho-L-serine
  PP2A-29B:MTS = complex of PP2A-29B, MTS
Evidence (PubMed): 9482888, 10557210, 10409506, 10477300
Follows, from another pathway: Formation of the 'scaffold complex' (in Assembly of the CI containing complexes)
Leads to: step 2

Reaction 2: Phosphorylation of CI by CKIalphaepsilon (CKIalpha/DCO)
The priming phosphorylations of Cubitus Interruptus (CI) results in additional phosphorylation by kinases CKIalphaepsilon (CKIalpha/DCO) at Ser841, Ser844, Thr845, Ser849, Ser852, Ser859, Ser862, and Ser895.
Equation: 8 ATP + COS:Phospho (3 sites) CI:FU:PKA-C1:SGG:CKIalpha:DCO -> COS:Phospho (11 sites) CI:FU:PKA-C1:SGG:CKIalpha:DCO + 8 ADP
Takes place in: cytosol
Enzyme or catalyst: CKIalphaepsilon, protein serine/threonine kinase activity (EC 2.7.11.-)
Where:
  COS:Phospho (11 sites) CI:FU:PKA-C1:SGG:CKIalpha:DCO = complex of SGG, FU, Phospho (11 sites) CI, COS, DCO, CKIalpha, PKA-C1
  Phospho (11 sites) CI: with O-phospho-L-serine at 838, O-phospho-L-serine at 856, O-phospho-L-serine at 892, O-phospho-L-serine at 841, O-phospho-L-serine at 844, O-phospho-L-serine at 859, O-phospho-L-serine at 862, O-phospho-L-serine at 895, O-phospho-L-threonine at 845, O-phospho-L-serine at 849, O-phospho-L-serine at 852
  CKIalphaepsilon = any of CKIalpha, DCO
Evidence (PubMed): 16326393, 11955435, 17925225
Leads to: step 3

Reaction 3: Phosphorylation of CI by SGG
Previous phosphorylation of Cubitus Interruptus (CI) at Ser856 and Ser892 primes Shaggy (SGG) phosphorylation at Ser884 and Ser888. Ser852 can also be phosphorylated by SGG if it hasn't been previously phosphorylated by CKIalpha/DCO.
Equation: COS:Phospho (11 sites) CI:FU:PKA-C1:SGG:CKIalpha:DCO + 2 ATP -> COS:Phospho (13 sites) CI:FU:PKA-C1:SGG:CKIalpha:DCO + 2 ADP
Takes place in: cytosol
Enzyme or catalyst: Phospho AXN:Phospho APC:PP2A:CKIalpha:DCO:SGG, protein serine/threonine kinase activity (active unit: SGG) (EC 2.7.11.-)
Where:
  COS:Phospho (13 sites) CI:FU:PKA-C1:SGG:CKIalpha:DCO = complex of SGG, Phospho (13 sites) CI, FU, COS, DCO, CKIalpha, PKA-C1
  Phospho (13 sites) CI: with O-phospho-L-serine at 838, O-phospho-L-serine at 856, O-phospho-L-serine at 892, O-phospho-L-serine at 841, O-phospho-L-serine at 844, O-phospho-L-serine at 859, O-phospho-L-serine at 862, O-phospho-L-serine at 895, O-phospho-L-serine at 852, O-phospho-L-serine at 884, O-phospho-L-serine at 888, O-phospho-L-threonine at 845, O-phospho-L-serine at 849
  Phospho AXN:Phospho APC:PP2A:CKIalpha:DCO:SGG = complex of SGG, PP2A, DCO, Phospho AXN, CKIalpha, Phospho APC
  PP2A = complex of PP2A-29B, MTS, TWS
  Phospho AXN: with O-phospho-L-serine at 529
  Phospho APC = any of Phospho APC, Phospho APC2
  Phospho APC2: with phosphorylated residue
Evidence (PubMed): 16326393, 11912487, 11955435
Leads to: step 4

Reaction 4: Further phosphorylation of CI by CKIalphaepsilon
Previous phosphorylation of Cubitus Interruptus (CI) at Ser852 and Ser888 primes further phosphorylation by CKIalphaepsilon (CKIalpha/DCO) at Ser855, Ser858, and Ser891.
Equation: 3 ATP + COS:Phospho (13 sites) CI:FU:PKA-C1:SGG:CKIalpha:DCO -> COS:Phospho (16 sites) CI:FU:PKA-C1:SGG:CKIalpha:DCO + 3 ADP
Takes place in: cytosol
Enzyme or catalyst: CKIalphaepsilon, protein serine/threonine kinase activity (EC 2.7.11.-)
Where:
  COS:Phospho (16 sites) CI:FU:PKA-C1:SGG:CKIalpha:DCO = complex of SGG, FU, Phospho (16 sites) CI, COS, DCO, CKIalpha, PKA-C1
  Phospho (16 sites) CI: with O-phospho-L-serine at 838, O-phospho-L-serine at 856, O-phospho-L-serine at 892, O-phospho-L-serine at 841, O-phospho-L-serine at 844, O-phospho-L-serine at 859, O-phospho-L-serine at 862, O-phospho-L-serine at 895, O-phospho-L-serine at 852, O-phospho-L-serine at 884, O-phospho-L-serine at 888, O-phospho-L-serine at 855, O-phospho-L-serine at 858, O-phospho-L-serine at 891, O-phospho-L-threonine at 845, O-phospho-L-serine at 849
Evidence (PubMed): 16326393, 11955435, 17925225
Leads on, in another pathway, to: SLMB binds to and ubiquitinates phosphorylated CI (in Ubiquitination and proteolysis of phosphorylated CI)

Participating genes (21): Apc, Apc2, Axn, CkIIalpha, CkIIbeta, CkIalpha, Dsor1, Pka-C1, Pp2A-29B, Raf, ave, ci, cnk, cos, dco, fu, ksr, mts, par-1, sgg, tws